Relations of Homo sapiens RWDD1 in Comparative Toxicogenomics Database, through Pathway Commons

RWDD1 is affected by AM-251 [PMID 16500647]; Arsenic [PMID 25304211]; Bisphenol B [PMID 34186270]; acrolein [PMID 32699268]; aflatoxin B1 [PMID 27153756]; alpha-pinene [PMID 32699268]; cobalt dichloride [PMID 19376846]; copper(II) sulfate [PMID 19549813]; cyclosporin A [PMID 25562108]; cytarabine [PMID 21198554]; ethyl methanesulfonate [PMID 23649840]; formaldehyde [PMID 23649840]; hydralazine [PMID 17183730]; methyl methanesulfonate [PMID 23649840]; methylmercury chloride [PMID 28001369]; ozone [PMID 32699268]; sunitinib [PMID 31533062]; testosterone [PMID 33359661]; valproic acid [PMID 17183730, 25979313]; volatile organic compound [PMID 32699268].